Relations of Homo sapiens 20,20-dihydroxyleukotriene B4 in Recon X, through Pathway Commons
The pairs below are inferred automatically from reactions and complexes. Any citations are for those, not for the pair itself.

20,20-dihydroxyleukotriene B4 is produced from 20-oxoleukotriene B4(1-) [PMID 9799565, 9862787, 11368003].
20,20-dihydroxyleukotriene B4 is used to produce 20-oxoleukotriene B4(1-) [PMID 9799565, 9862787, 11368003].